Fibroblast growth factor 18 (gene FGF18, UniProt Q0VCA0, BMDBP01385)

Organism: Bos taurus
Type: enzyme
General function: Involved in growth factor activity
Specific function: Plays an important role in the regulation of cell proliferation, cell differentiation and cell migration. Required for normal ossification and bone development. Stimulates hepatic and intestinal proliferation (By similarity).

Associated metabolites:
Heparin